MNXR187787: reaction in the MetaNetX namespace

Reaction: CPD-20905 (MNXM1091429) + ATP (MNXM3) = triphosphate (MNXM332) + adenosylcob(III)alamin-[corrinoid adenosyltranferase] (MNXM743792)
Not balanced or not checked.
Compounds:
- CPD-20905 (MNXM1091429; seedM:cpd36739), C62H87CoN13O14P*, charge -2, SMILES [*].CC1=C(C)C=C2C(=C1)N=CN2[C@H]1O[C@H](CO)[C@@H](OP(=O)([O-])O[C@H](C)CNC(=O)CC[C@@]2(C)C3=C(C)C4=[N+]5C(=CC6=C(CCC(N)=O)[C@](C)(CC(N)=O)C7=C(C)C8=[N+]9[C@@](C)([C@@H]([C@@H]2CC(N)=O)N3[Co-3]59N67)[C@@](C)(CC(N)=O)[C@@H]8CCC(N)=O)C(C)(C)[C@@H]4CCC(N)=O)[C@H]1O
- ATP (MNXM3; chebi:30616), C10H12N5O13P3, charge -4, SMILES NC1=NC=NC2=C1N=CN2[C@@H]1O[C@H](COP(=O)([O-])OP(=O)([O-])OP(=O)([O-])[O-])[C@@H](O)[C@H]1O
- triphosphate (MNXM332; chebi:18036), O10P3, charge -5, SMILES O=P([O-])([O-])OP(=O)([O-])OP(=O)([O-])[O-]
- adenosylcob(III)alamin-[corrinoid adenosyltranferase] (MNXM743792; metacycM:B12-Corrinoid-Adenosyltranferase), C72H100CoN18O17P*, charge 0, SMILES [*].CC1=C(C)C=C2C(=C1)N=CN2[C@H]1O[C@H](CO)[C@@H](OP(=O)([O-])O[C@@H](C)CNC(=O)CC[C@]2(C)C3=C(C)C4=[N+]5C(=CC6=[N+]7C(=C(C)C8=[N+]9[C@@](C)([C@@H]([C@@H]2CC(N)=O)N3[Co-2]579C[C@H]2O[C@@H](N3C=NC5=C(N)N=CN=C53)[C@H](O)[C@@H]2O)[C@@](C)(CC(N)=O)[C@@H]8CCC(N)=O)[C@@](C)(CC(N)=O)[C@@H]6CCC(N)=O)C(C)(C)[C@@H]4CCC(N)=O)[C@H]1O

The same reaction in each source database:
- ModelSEED rxn48055: ATP + CPD-20905 = Triphosphate + B12-Corrinoid-Adenosyltranferase
